MNXR183739: long-chain fatty acid omega-monooxygenase

Reaction: 18-hydroxyoctadecanoate + Flavin + H2O = octadecanoate + Reduced flavin + O2
Not balanced or not checked.
Compounds:
- 18-hydroxyoctadecanoate (MNXM101500; chebi:86046), C18H35O3, charge -1, SMILES O=C([O-])CCCCCCCCCCCCCCCCCO
- Flavin (MNXM729101; seedM:cpd11630), C12H9N4O2*, charge 0, SMILES [*]N1C2=CC(C)=C(C)C=C2N=C2C(=O)NC(=O)N=C21
- H2O (WATER; mnx:WATER), H2O, charge 0, SMILES [H]O[H]
- octadecanoate (MNXM236; chebi:25629), C18H35O2, charge -1, SMILES CCCCCCCCCCCCCCCCCC(=O)[O-]
- Reduced flavin (MNXM728242; seedM:cpd21035), C12H11N4O2*, charge 0, SMILES [*]N1C2=CC(C)=C(C)C=C2NC2C(=O)NC(=O)N=C21
- O2 (MNXM735438; chebi:15379), O2, charge 0, SMILES O=O
EC numbers: 1.14.14.80 (long-chain fatty acid omega-monooxygenase)

The same reaction in each source database:
- ModelSEED rxn40915: O2 + ocdca + Reduced flavin = H2O + H+ + Flavin + 18-hydroxyoctadecanoate
